Ceramide phosphomannosylinositol (d18:0)

SwissLipids class SLM:000509168.
Synonyms: a mannosylinositol phospho-N-acylsphinganine | Man-1-2-Ins-1-P-Cer(d18:0)(1-) | mannosylinositol phosphodehydroceramide(1-) | MIPC(d18:0)(1-)
Parent class: Ceramide phosphomannosylinositol
Formula: C31H58NO16PR
SMILES: C(CCCCCC[C@H]([C@H](COP(=O)(O[C@H]1[C@@H]([C@H]([C@@H]([C@H]([C@H]1O)O)O)O)OC2[C@H]([C@H]([C@@H]([C@H](O2)CO)O)O)O)[O-])NC(=O)*)O)CCCCCCCC
ChEBI: CHEBI:138893
Lipid structures in the class: 21